# DBT, dihydrolipoamide branched chain transacylase E2 (Macaca mulatta)

Lipid-related gene in the LIPID MAPS Proteome Database (LMP013996). Gene ID 711547. UniProt F7C9Y3.

Alternate names: lipoamide acyltransferase component of branched-chain alpha-keto acid dehydrogenase complex, mitochondrial;
Map Location: chromosome:1
KEGG pathways: Leucine degradation, leucine => acetoacetate + acetyl-CoA; Metabolic pathways; Valine, leucine and isoleucine degradation
GO function: transferase activity, transferring acyl groups (IEA)
GO component: mitochondrial nucleoid (IEA)
Domains: 2-oxo acid dehydrogenase, lipoyl-binding site; 2-oxoacid dehydrogenase acyltransferase, catalytic domain; Biotin/lipoyl attachment; Chloramphenicol acetyltransferase-like domain; E3-binding domain; Lipoamide Acyltransferase; Single hybrid motif